Category: Normal
Organism: Homo sapiens
Source: UniProt tissue, tissue

Members (19):
1. AKT1, BMP4, CASC2, CCL28, CXCL17, EGLN2, FGFBP1, HPSE2, IL11RA, KLKP1, LIMD1, LMAN1L, MUC21, PCDH15, SLC45A3, TCEAL7, TJP2, TMEFF2, TNK2